Luxeptinib (USAN)
KEGG drug D12052

Properties:
  Formula: C25H17F4N5O2
  Exact mass: 495.1318
  Mol weight: 495.43

Efficacy:
  Antineoplastic, Bruton's tyrosine kinase inhibitor

Targets:
  BTK

Pathways of the targets:
  Platelet activation (hsa04611)
  B cell receptor signaling pathway (hsa04662)

Classification:
  Target-based classification of drugs > Protein kinases > Non-receptor tyrosine kinases > TEC family > BTK

Cross-references:
  CAS: 1616428-23-9
  PubChem: 497620465
